(2S,3R,6S,9S)-(-)-Protoillud-7-ene
KEGG compound C21676
Also called: (2aS,4aS,7aS,7bR)-3,6,6,7b-Tetramethyl-2,2a,4a,5,6,7,7a,7b-octahydro-1H-cyclobuta[e]indene

Properties:
- Formula: C15H24
- Exact mass: 204.1878
- Mol weight: 204.3511

Reactions:
- trans,trans-Farnesyl diphosphate <=> (2S,3R,6S,9S)-(-)-Protoillud-7-ene + Diphosphate (R11825, EC 4.2.3.160)

Cross-references:
- PubChem: 350078253
